EC 5.4.99.14: 4-carboxymethyl-4-methylbutenolide mutase

Reaction catalysed:
- 4-methylmuconolactone = 3-methylmuconolactone
Other names: 4-methyl-2-enelactone methyl-isomerase; 4-methyl-3-enelactone methyl isomerase; 4-methylmuconolactone methylisomerase
Class: Isomerases (EC 5.-.-.-) > Intramolecular transferases (EC 5.4.-.-) > Transferring other groups (EC 5.4.99.-)
Rhea reactions: 4-methylmuconolactone = 3-methylmuconolactone (RHEA:19237)

Swiss-Prot proteins (2 in 2 organisms):
- Cupriavidus pinatubonensis (strain JMP 134 / LMG 1197) (Cupriavidus necator (strain JMP 134)): mmlI (O51799)
- Pseudomonas reinekei: mmlI (C5MR76)
